Data on one enzyme class from the literature (BRENDA)
Reaction: L-5-Carboxymethylhydantoin + H2O = N-Carbamoyl-L-aspartate
Natural substrates and products in Faecalicatena orotica: L-carboxymethylhydantoin + H2O -> ? [Lieberman 1953]
Substrates and products in Faecalicatena orotica: L-carboxymethylhydantoin + H2O -> N-carbamoyl-L-aspartic acid [Lieberman 1953]; L-carboxymethylhydantoin + H2O <=> N-carbamoyl-L-aspartic acid [Lieberman 1953]
Natural substrates and products in Brevibacillus brevis: L-carboxymethylhydantoin + H2O -> ? (debranching reaction of the pyrimidine degradation pathway) [Syldatk 1999]
Substrates and products in Brevibacillus brevis: L-carboxymethylhydantoin + H2O -> N-carbamoyl-L-aspartic acid [Syldatk 1999]

Enzyme: EC 3.5.2.4: carboxymethylhydantoinase.
Class: Hydrolases > Acting on carbon-nitrogen bonds, other than peptide bonds > In cyclic amides
Synonyms: hydantoin hydrolase
Protein in Faecalicatena orotica: studied in [Lieberman 1953]
Protein in Brevibacillus brevis: studied in [Syldatk 1999]

References:
[Lieberman 1953] Lieberman, I.; Kornberg, A. Enzymatic synthesis and breakdown of a pyrimidine, orotic acid. II. Dihydroorotic acid, ureidosuccinic acid, and 5-carboxymethylhydantoin (1953), J. Biol. Chem., 207, 911-924.
[Syldatk 1999] Syldatk, C.; May, O.; Altenbuchner, J.; Mattes, R.; Siemann, M. Microbial hydantoinases - industrial enzymes from the origin of life? (1999), Appl. Microbiol. Biotechnol., 51, 293-309.